BioModels BIOMD0000001047: Collier1996 - Delta Notch intercellular signalling and lateral inhibition

Organism: Drosophila
Publication: PMID 9015458
Annotated as: GO:0046331, GO:0007219, GO:0009888

ODE model describing how slight variations in Notch and Delta cellular concentrations, through lateral inhibition, lead to cells with different states of differentiation. Lateral inhibition is a process whereby a given cell adopting a given fate prevents its immediate neighbouring cells from doing likewise. Notch and Delta are interacting transmembrane proteins and according to this model, lateral inhibition is due to a process where the inhibited cells (where notch has been activated by Delta) loose their ability to inhibit other cells (by synthesizing Delta). This process creates a feedback loop where cells with more delta proteins on their surface inhibit their immediate neighbours and adopt a different cell fate than those neighbours.

Compartments: cell 1 - plasma membrane (size 1) GO:0005886; cell 2 - plasma membrane (size 1) GO:0005886

Species
- delta1: in cell 1 - plasma membrane; initial 1; UniProt P10041 Delta
- delta2: in cell 2 - plasma membrane; initial 0.99; UniProt P10041 Delta
- notch1: in cell 1 - plasma membrane; initial 1; UniProt P07207 N; NCIT:C113838
- notch2: in cell 2 - plasma membrane; initial 0.99; NCIT:C113838; UniProt P07207 N

Reactions
1. notch1 activation: (nothing) => notch1
   rate = cell_1___plasma_membrane * Rate_law_for_notch_activation(F2)
2. notch2 activation: (nothing) => notch2
   rate = cell_2___plasma_membrane * Rate_law_for_notch_activation(F1)
3. delta2 activation: (nothing) => delta2
   rate = cell_2___plasma_membrane * Rate_Law_for_delta_activation(G2, rho)
4. delta1 activation: (nothing) => delta1
   rate = cell_1___plasma_membrane * Rate_Law_for_delta_activation(G1, rho)
5. delta1 inhibition: delta1 => (nothing)
   rate = cell_1___plasma_membrane * Rate_Law_for_delta_inhibition(delta1, rho)
6. delta2 inhibition: delta2 => (nothing)
   rate = cell_2___plasma_membrane * Rate_Law_for_delta_inhibition(delta2, rho)
7. notch1 inhibition: notch1 => (nothing)
   rate = cell_1___plasma_membrane * Rate_law_for_notch_inhibition(mu, notch1)
8. notch2 inhibition: notch2 => (nothing)
   rate = cell_2___plasma_membrane * Rate_law_for_notch_inhibition(mu, notch2)

Rules and equations
- G1 = 1 / (1 + ModelValue_1 * notch1^ModelValue_3)
- G2 = 1 / (1 + ModelValue_1 * notch2^ModelValue_3)
- F1 = delta1^ModelValue_4 / (ModelValue_0 + delta1^ModelValue_4)
- F2 = delta2^ModelValue_4 / (ModelValue_0 + delta2^ModelValue_4)

Functions
- Rate_Law_for_delta_activation(G, rho) = G / rho
- Rate_Law_for_delta_inhibition(d, rho) = rho * d
- Rate_law_for_notch_inhibition(mu, n) = mu * n
- Rate_law_for_notch_activation(F) = F

Parameters
a = 0.01; b = 100; h = 2; k = 2; mu = 1; rho = 1; ModelValue_0 (Initial for a) = 0.01; ModelValue_1 (Initial for b) = 100; ModelValue_3 (Initial for h) = 2; ModelValue_4 (Initial for k) = 2

Initial assignments
- ModelValue_0 = a
- ModelValue_1 = b
- ModelValue_3 = h
- ModelValue_4 = k